ADP-ribosylation factor 5 (gene ARF5, UniProt P84085, HMDBP08303, locus 7q31.3)

Organism: Homo sapiens
Location: Cytoplasm; perinuclear region; Golgi apparatus
General function: Involved in GTP binding
Specific function: GTP-binding protein that functions as an allosteric activator of the cholera toxin catalytic subunit, an ADP- ribosyltransferase. Involved in protein trafficking; may modulate vesicle budding and uncoating within the Golgi apparatus
Domains: Arf (PF00025)

Associated metabolites:
Guanosine triphosphate

Gene Ontology:
Component: cell part; intracellular
Function: gtp binding; guanyl ribonucleotide binding; guanyl nucleotide binding; purine nucleotide binding; nucleotide binding; binding
Process: signal transduction; small gtpase mediated signal transduction; intracellular signal transduction; biological regulation; regulation of biological process; regulation of cellular process

References:
PMID 15489334, PMID 17555535, PMID 10022920, PMID 1993656, PMID 9169151, PMID 17030804